D-aminoacyl-tRNA deacylase
KEGG ortholog K07560
Symbol: dtd, DTD
EC: 3.1.1.96

## Functional classification
  KEGG Orthology (KO) > Brite Hierarchies > Protein families: genetic information processing > Transfer RNA biogenesis
  Enzymes > 3. Hydrolases > 3.1  Acting on ester bonds > 3.1.1  Carboxylic-ester hydrolases > 3.1.1.96  D-aminoacyl-tRNA deacylase
  Transfer RNA biogenesis > Eukaryotic type > Aminoacyl-tRNA synthetases (AARSs) > Trans-editing factors
  Transfer RNA biogenesis > Prokaryotic type > Aminoacyl-tRNA synthetases (AARSs) > Trans-editing factors

## Genes in model organisms
  Homo sapiens (human): DTD2, DTD1
  Mus musculus (house mouse): Dtd2, Dtd1
  Drosophila melanogaster (fruit fly): Dtd
  Caenorhabditis elegans (nematode): pqn-68
  Saccharomyces cerevisiae (budding yeast): DTD1
  Arabidopsis thaliana (thale cress): AT4G18460
  Escherichia coli K-12 MG1655: dtd
  Bacillus subtilis subsp. subtilis 168: yrvI
  Rattus norvegicus (rat): Dtd1, Dtd2
  Danio rerio (zebrafish): dtd1, dtd2
  Schizosaccharomyces pombe (fission yeast): dtd1
  Oryza sativa japonica (Japanese rice): 4327697
  Mycobacterium tuberculosis H37Rv: Rv1897c
  Pseudomonas aeruginosa PAO1: PA5079

## Cross-references
  COG: COG1490
  GO: 0051499

## References
  Soutourina J et al. D-tyrosyl-tRNA(Tyr) metabolism in Saccharomyces cerevisiae. J Biol Chem 275:11626-30 (2000) doi:10.1074/jbc.275.16.11626
  Yogavel M et al. Structure of D-tyrosyl-tRNATyr deacylase using home-source Cu Kalpha and moderate-quality iodide-SAD data: structural polymorphism and HEPES-bound enzyme states. Acta Crystallogr D Biol Crystallogr 66:584-92 (2010) doi:10.1107/S0907444910006062
